Organism: Homo sapiens
Source: UniProt family, family

Members (5):
- HYAL1, HYAL2, HYAL3, HYAL4, SPAM1

Category: Glycosyl hydrolase 56